MNXR105123: UMP kinase (dCTP)

Reaction: UDP + dCDP = UMP + dCTP
Mass and charge balanced.
Compounds:
- UDP (MNXM1102128; chebi:58223), C9H11N2O12P2, charge -3, SMILES O=C1C=CN([C@@H]2O[C@H](COP(=O)([O-])OP(=O)([O-])[O-])[C@@H](O)[C@H]2O)C(=O)N1
- dCDP (MNXM411; chebi:58593), C9H12N3O10P2, charge -3, SMILES NC1=NC(=O)N([C@H]2C[C@H](O)[C@@H](COP(=O)([O-])OP(=O)([O-])[O-])O2)C=C1
- UMP (MNXM1104823; chebi:57865), C9H11N2O9P, charge -2, SMILES O=C1C=CN([C@@H]2O[C@H](COP(=O)([O-])[O-])[C@@H](O)[C@H]2O)C(=O)N1
- dCTP (MNXM360; chebi:61481), C9H12N3O13P3, charge -4, SMILES NC1=NC(=O)N([C@H]2C[C@H](O)[C@@H](COP(=O)([O-])OP(=O)([O-])OP(=O)([O-])[O-])O2)C=C1

The same reaction in each source database:
- BiGG UMPK6 (UMP kinase (dCTP)): DCDP C9H12N3O10P2 + UDP C9H11N2O12P2 = DCTP C9H12N3O13P3 + UMP C9H11N2O9P
- BiGG UMPK6n (UMP kinase (dCTP),nuclear): DCDP C9H12N3O10P2 + UDP C9H11N2O12P2 = UMP C9H11N2O9P + DCTP C9H12N3O13P3
- VMH UMPK6: dCTP + UMP => UDP + dCDP
- VMH UMPK6n: dCTP + UMP => dCDP + UDP
